Reaction: D-Ribulose <-> D-Xylulose (SABIO-RK)

Thermotoga maritima: Acting on carbohydrates and derivatives (EC 5.1.3), iolO (Q9WYP7). Source: TM0416, a Hyperthermophilic Promiscuous Nonphosphorylated Sugar Isomerase, Catalyzes Various C5 and C6 Epimerization Reactions (PMID 28258150).
  - D-Ribulose => D-Xylulose; cofactor Mn2+; rate law Michaelis-Menten; recombinant; 70 °C; concentration(Mn2+) 0.001 M, concentration(unknown compound) 1 mg/ml, kcat/Km(D-Ribulose) 1.833 ± 0.1667 M^-1 s^-1, Km(D-Ribulose) 0.348 ± 0.035 M, concentration(D-Ribulose) 0.005 to 0.1 M, kcat 0.6317 ± 0.06667 s^-1, Vmax 1.033e-05 ± 1.167e-06 mol s^-1 g^-1
  - D-Xylulose => D-Ribulose; cofactor Mn2+; rate law Michaelis-Menten; recombinant; 70 °C; Km(D-Xylulose) 0.232 ± 0.031 M, concentration(Mn2+) 0.001 M, kcat/Km(D-Xylulose) 1.167 ± 0.1667 M^-1 s^-1, concentration(unknown compound) 1 mg/ml, Vmax 4.333e-06 ± 3.333e-07 mol s^-1 g^-1, kcat 0.265 ± 0.01667 s^-1, concentration(D-Xylulose) 0.005 to 0.1 M
  - D-Ribulose => D-Xylulose; cofactor Mn2+
  - D-Xylulose => D-Ribulose; cofactor Mn2+